GMP biosynthesis in Mycolicibacterium paratuberculosis (strain ATCC BAA-968 / K-10) (Mycobacterium paratuberculosis)

Class: Purine metabolism

Sub-pathway: GMP from XMP (L-Gln route)
Step 1 of 1: GMP synthase [glutamine-hydrolyzing], gene guaA (MAP_3489c), UniProt Q73U79, EC 6.3.5.2
  XMP + L-glutamine + ATP + H2O = GMP + L-glutamate + AMP + diphosphate + 2 H(+) [RHEA:11680]
  Function: Catalyzes the synthesis of GMP from XMP.
  Evidence for the pathway: by sequence model
